Biotransformation rule bt0398: 1-Nitro-1,2-dihydro-1,3,5-triazine -> 1-Nitro-1,3,5-triazinane-2,4-diol (EAWAG-BBD)

Aerobic Likelihood: Very likely
EAWAG-BBD Reaction(s):
- 1-Nitro-1,2-dihydro-1,3,5-triazine ([O-][N+](=O)N1CN=CN=C1) + 2H2O => 1-Nitro-1,3,5-triazinane-2,4-diol (OC1NCN(C(O)N1)[N+]([O-])=O); catalysed by 1-nitro-1,2-dihydro-1,3,5-triazine hydrolase (EC 3.5.99.-); reference: Fournier D, Halasz A, Spain J, Fiurasek P, Hawari J. Appl Environ Microbiol (2002) 68(1): 166-72.
Enzymes whose known reactions match this rule in silico (enviLink): 1-nitro-1,2-dihydro-1,3,5-triazine hydrolase (EC 3.5.99.-).